# protein NUD1
KEGG ortholog K20237
Symbol: NUD1

[Pathways]
  Hippo signaling pathway - multiple species (map04392)

[Genes in model organisms]
  Saccharomyces cerevisiae (budding yeast): NUD1
  Schizosaccharomyces pombe (fission yeast): cdc11

[References]
  Gruneberg U et al. Nud1p links astral microtubule organization and the control of exit from mitosis. EMBO J 19:6475-88 (2000) PMID:11101520
